Pathway figure: TOR signalling pathway governs key processes that strikingly affect fungal pathogenesis
Paper: The TOR signalling pathway in fungal phytopathogens: A target for plant disease control. Yun Song, et al. Mol Plant Pathol. 2024 Nov;25(11). PMC11541241, F2
Candidate Homo sapiens genes, from OCR of the figure and alias matching: CAMP

Caption: TOR signalling pathway governs key processes that strikingly affect fungal pathogenesis. Components of the TOR pathway in Botrytis cinerea (a), Fusarium graminearum (b), Fusarium oxysporum (c), Magnaporthe oryzae (d), Phytophthora infestans (e), Verticillium dahliae (f), and other representative plant‐pathogenic fungi (g) are shown. ABL1, carbon‐responsive gene; AreA, global nitrogen regulator; ASD4, the GATA transcription factor‐encoding gene; CAK1, protein kinase; cAMP, monobutyryl cyclic AMP; CaMV, cauliflower mosaic virus; FKBP12, FK506 binding protein 12; GAP1, amino acid permease; IMP1, vacuolar protein required for membrane trafficking; LST8, lethal with SEC. 13 protein 8; MAC1, the adenylate cyclase; MeaB, bZIP protein; MGV1, mitogen‐activated protein kinase gene 1; MKK1, mitogen‐activated protein kinase (MAPK) kinase; MSG5, phosphatase similar to yeast Msg5; NEM, protein phosphatase; NUT1, a major nitrogen regulatory gene; PAH, phosphatidate phosphatase; PKA, protein kinase A; PMP1, a tyrosine‐protein phosphatase; PP2A, protein phosphatase 2A; PPE1, homologue to Saccharomyces cerevisiae Sit4/Ppe1; PR1, pathogenesis‐related protein 1; R. solanacearum, Ralstonia solanacearum; RAP, rapamycin; RAPTOR, regulatory‐associated protein of mTOR; ROS, reactive oxygen species; RRD, resistance to rapamycin deletion 2; SIT4, PP2A phosphatase; SNF1, sucrose non‐fermenting 1; SNT2, named for the presence of the DNA‐binding domain SaNT; STRIPAK, striatin‐interacting phosphatases and kinases; TAP42, Tor associated protein 42; TIP41, Tap42‐interacting protein 41; TOR, target of rapamycin; VAST, VASt domain‐containing protein; WHI2, a homologue of S. cerevisiae Whi2 (Whisky2); X. citri, Xanthomonas citri
